dTDP-beta-L-evernosamine,NADPH:oxygen oxidoreductase (N-hydroxylating)
KEGG reaction R10662

Equation:
dTDP-beta-L-evernosamine + NADPH + H+ + Oxygen <=> dTDP-N-hydroxy-beta-L-evernosamine + NADP+ + H2O

Compounds:
* H2O (C00001, H2O)
* NADPH (C00005, C21H30N7O17P3)
* NADP+ (C00006, C21H29N7O17P3)
* Oxygen (C00007, O2)
* H+ (C00080, H)
* dTDP-beta-L-evernosamine (C20765)
* dTDP-N-hydroxy-beta-L-evernosamine (C20766, C18H31N3O14P2)

Substrate-product pairs:
* NADPH / NADP+ (RC00001)
* dTDP-beta-L-evernosamine / dTDP-N-hydroxy-beta-L-evernosamine (RC03229)

Enzymes:
* L-evernosamine nitrososynthase (EC 1.14.13.187)

Comment:
* the first step of two-step reaction (see R10664, R10662+R10663)

Cross-references:
* RHEA: 40562
